A compound

Properties:
- Formula: C12H30N2
- Exact mass: 202.2409
- Mol weight: 202.38

This compound is Hexamethonium.
KEGG compound C07510

Cross-references:
- CAS: 60-26-4
- PubChem: 9713
- ChEBI: 5700
- J-GLOBAL: J11.056F
